SRO7 (SGD:S000006236)
Organism: Saccharomyces cerevisiae S288C
Type: Gene Ontology causal activity model

Annotated activities:
- SRO7 has SNARE binding; input SEC9 [PMID 15964280]
- SRO7 acts in establishment of cell polarity [PMID 15964280]
- SRO7 acts in exocytosis [PMID 10402465]
- SRO7 acts in Golgi to plasma membrane transport [PMID 10402465]
- SRO7 acts in small GTPase-mediated signal transduction [PMID 16390997]
- SRO7 has small GTPase binding [PMID 16390997]
Other statements:
- SRO7 (located in cytosol) [PMID 26928762]
- SRO7 (located in mating projection tip) [PMID 22832273]
- SRO7 (located in plasma membrane) [PMID 10402465]